MNXR119573: propanal dehydrogenase (CoA-propanoylating)

Reaction: NADH (MNXM10) + H(+) (MNXM1) + (S)-lactoyl-CoA (MNXM726795) = CoA (MNXM727276) + (S)-lactaldehyde (MNXM732880) + NAD(+) (MNXM8)
Mass and charge balanced.
EC numbers: 1.2.1.87 (propanal dehydrogenase (CoA-propanoylating))

The same reaction in each source database:
- MetaCyc RXN-15729: (S)-lactaldehyde + coenzyme A + NAD+ <=> (S)-lactoyl-CoA + NADH + H+
- ModelSEED rxn42417: NAD + CoA + L-Lactaldehyde = NADH + H+ + Lactoyl-CoA
